Curated chemical-gene interactions, Comparative Toxicogenomics Database
Organism: organism not stated

The compound binds to protein:
- GRIN1 (PMID 25268653)

The compound metabolite binds to protein:
- GRIN1 (PMID 25268653)

Compound: phosphinothricin (MeSH C003121)
